Reaction: acetyl-CoA + 1-Alkyl-sn-glycero-3-phosphocholines = Alkyl-acetyl-glycero-phosphocholines + CoA
Not balanced or not checked.
Compounds:
- acetyl-CoA (MNXM1104266; chebi:57288), C23H34N7O17P3S, charge -4, SMILES CC(=O)SCCNC(=O)CCNC(=O)[C@H](O)C(C)(C)COP(=O)([O-])OP(=O)([O-])OC[C@H]1O[C@@H](N2C=NC3=C2N=CN=C3N)[C@H](O)[C@@H]1OP(=O)([O-])[O-]
- 1-Alkyl-sn-glycero-3-phosphocholines (MNXM343311; seedM:cpd21771), C9H21NO6P*, charge 0, SMILES [*]COC[C@@H](O)COP(=O)([O-])OCC[N+](C)(C)C
- Alkyl-acetyl-glycero-phosphocholines (MNXM491190; seedM:cpd22340), C11H23NO7P*, charge 0, SMILES [*]COC[C@H](COP(=O)([O-])OCC[N+](C)(C)C)OC(C)=O
- CoA (MNXM727276; chebi:57287), C21H32N7O16P3S, charge -4, SMILES CC(C)(COP(=O)([O-])OP(=O)([O-])OC[C@H]1O[C@@H](N2C=NC3=C2N=CN=C3N)[C@H](O)[C@@H]1OP(=O)([O-])[O-])[C@@H](O)C(=O)NCCC(=O)NCCS

The same reaction in each source database:
- ModelSEED: Acetyl-CoA + 1-Alkyl-sn-glycero-3-phosphocholines = CoA + Alkyl-acetyl-glycero-phosphocholines

Names: acyl-CoA:1-alkyl-sn-glycero-3-phosphocholine acyltransferase; 1-alkyl-2-lyso-sn-glycero-3-phosphocholine acetyltransferase; 1-alkyl-2-lysolecithin acetyltransferase; 1-alkylglycerophosphocholine O-acetyltransferase; 2.3.1.67-RXN.c; PAF acetyltransferase; acetyl-CoA:1-alkyl-2-lyso-sn-glycero-3-phosphocholine 2-O-acetyltransferase; acetyl-CoA:1-alkyl-sn-glycero-3-phosphocholine 2-O-acetyltransferase; acetyl-CoA:lyso-PAF acetyltransferase; blood platelet-activating factor acetyltransferase; lyso-GPC:acetyl CoA acetyltransferase; lyso-platelet activating factor:acetyl-CoA acetyltransferase; lyso-platelet-activating factor:acetyl-CoA acetyltransferase; lysoPAF:acetyl CoA acetyltransferase; platelet-activating factor acylhydrolase; platelet-activating factor-synthesizing enzyme
EC numbers: 2.3.1.67 (1-alkylglycerophosphocholine O-acetyltransferase)
Source identifiers: ModelSEED rxn17479
MetaNetX MNXR174047
